MNXR117190: 23S RNA PSI746 synthase

Reaction: a pseudouridine746 in 23S rRNA (MNXM9910) = uridine746 in 23S rRNA (MNXM9914)
Mass and charge balanced.
Compounds:
- a pseudouridine746 in 23S rRNA (MNXM9910; metacycM:23S-rRNA-pseudouridine746), C9H10N2O12P2*2, charge -2, SMILES [*]OP(=O)([O-])OC[C@H]1O[C@@H](C2=CNC(=O)NC2=O)[C@H](O)[C@@H]1OP(=O)([O-])O[*]
- uridine746 in 23S rRNA (MNXM9914; metacycM:23S-rRNA-uridine746), C9H10N2O12P2*2, charge -2, SMILES [*]OP(=O)([O-])OC[C@H]1O[C@@H](N2C=CC(=O)NC2=O)[C@H](O)[C@@H]1OP(=O)([O-])O[*]
EC numbers: 5.4.99.29 (23S rRNA pseudouridine(746) synthase)

The same reaction in each source database:
- MetaCyc RXN-11843: uridine746 in 23S rRNA => a pseudouridine746 in 23S rRNA
- ModelSEED rxn22183 (23S RNA PSI746 synthase; 23S rRNA pseudouridine synthase; 23S rRNA pseudouridine746 synthase; 23S rRNA-uridine746 uracil mutase; RXN-11843.c; RluA (ambiguous); pseudouridine synthase RluA (ambiguous)): 23S-rRNA-uridine746 = 23S-rRNA-pseudouridine746
